One subsystem of Published model iRS1563, a genome-scale metabolic model of Zea mays: 6 reactions and 11 genes.
The model file names no subsystems; reactions are grouped by the subsystem or pathway that their identifiers have in BiGG, VMH, KEGG or MetaCyc, so a group may be only a fragment of its pathway.

1. Selenocysteine reductase
   Hydrogen-donor + Selenocysteine <=> Hydrogen-acceptor + L-Alanine + Selenide  (cytoplasm)
   Genes: LOC100279508 or (LOC100192939 or LOC103650331 or LOC100192939 or AC234160.1_FG003 or LOC103650331 or LOC103650331) or (LOC103630392 or LOC103630392)

2. S-Adenosyl-L-methionine:L-methionine S-methyltransferase
   S-Adenosyl-L-methionine + Selenomethionine => S-Adenosyl-L-homocysteine + Se-Methylselenomethionine  (cytoplasm)
   Genes: GRMZM2G109783

3. Selenomethionine:tRNAMet ligase (AMP-forming)
   ATP + tRNA(Met) + Selenomethionine => Diphosphate + AMP + H+ + Selenomethionyl-tRNA(Met)  (cytoplasm)
   Genes: GRMZM2G033926

4. ATP:sulfate adenylyltransferase
   ATP + Selenate <=> Diphosphate + H+ + Adenylylselenate  (cytoplasm)
   Genes: LOC103648617 or LOC100283790

5. O-Phosphorylhomoserine succinate-lyase (adding cysteine)
   Selenocysteine + O-Phosphorylhomoserine => Orthophosphate + Selenocystathionine  (cytoplasm)
   Genes: LOC103629963

6. O-Succinyl-L-homoserine succinate-lyase (adding cysteine)
   Selenocysteine + O-Succinylhomoserine => Succinate + H+ + Selenocystathionine  (cytoplasm)
   Genes: LOC103646858

Genes: LOC100279508, LOC100192939, LOC103650331, AC234160.1_FG003, LOC103630392, GRMZM2G109783, GRMZM2G033926, LOC103648617, LOC100283790, LOC103629963, LOC103646858

Subsystem: Selenocompound metabolism